A KEGG organism pathway
Organism: Homo sapiens (human) (Eukaryotes > Animals > Mammals > Primates)

## Interactions and regulation
- VEGFA activates KDR.
- KDR activates SH2D2A, PLCG1/PLCG2, SHC2, PTK2, PXN, CDC42, PIK3CA group (PIK3CA, PIK3CB, PIK3CD, PIK3R1, PIK3R2, PIK3R3) and SRC.
- PLCG1/PLCG2 activates PPP3CA group (PPP3CA, PPP3CB, PPP3CC, PPP3R1, PPP3R2), PLA2G4B group (PLA2G4B, PLA2G4E, PLA2G4F, PLA2G4D, PLA2G4A, PLA2G4C, JMJD7-PLA2G4B) and NOS3 via Calcium cation.
- PLCG1/PLCG2 activates PRKCA/PRKCB/PRKCG via Diacylglycerol.
- PLCG1/PLCG2 binds SH2D2A.
- PRKCA/PRKCB/PRKCG activates RAF1.
- PRKCA/PRKCB/PRKCG activates SPHK2/SPHK1 by phosphorylation.
- SPHK2/SPHK1 acts indirectly on HRAS/KRAS/NRAS.
- HRAS/KRAS/NRAS activates RAF1.
- RAF1 activates MAP2K1/MAP2K2 by phosphorylation.
- MAP2K1/MAP2K2 activates MAPK1/MAPK3 by phosphorylation.
- MAPK1/MAPK3 activates PLA2G4B group.
- PPP3CA group activates NFATC2 by dephosphorylation.
- NFATC2 induces expression of PTGS2.
- SRC activates PIK3CA group.
- PIK3CA group activates RAC1/RAC2/RAC3 and AKT3/AKT1/AKT2 via Phosphatidylinositol-3,4,5-trisphosphate.
- AKT3/AKT1/AKT2 activates NOS3 by phosphorylation.
- AKT3/AKT1/AKT2 inhibits CASP9 and BAD by phosphorylation.
- CDC42 activates MAPK14 group (MAPK14, MAPK11, MAPK13, MAPK12).
- MAPK14 group activates MAPKAPK3/MAPKAPK2 by phosphorylation.
- MAPKAPK3/MAPKAPK2 activates HSPB1 by phosphorylation.

## Genes
- AKT3 (10000): AKT serine/threonine kinase 3 [K04456; EC 2.7.11.1]
- PLA2G4B (100137049): phospholipase A2 group IVB [K16342; EC 3.1.1.4]
- P3R3URF-PIK3R3 (110117499): P3R3URF-PIK3R3 readthrough [K02649]
- PLA2G4E (123745): phospholipase A2 group IVE [K16342; EC 3.1.1.4]
- MAPK14 (1432): mitogen-activated protein kinase 14 [K04441; EC 2.7.11.24]
- AKT1 (207): AKT serine/threonine kinase 1 [K04456; EC 2.7.11.1]
- AKT2 (208): AKT serine/threonine kinase 2 [K04456; EC 2.7.11.1]
- PLA2G4F (255189): phospholipase A2 group IVF [K16342; EC 3.1.1.4]
- SHC2 (25759): SHC adaptor protein 2 [K17447]
- PLA2G4D (283748): phospholipase A2 group IVD [K16342; EC 3.1.1.4]
- HRAS (3265): HRas proto-oncogene, GTPase [K02833]
- HSPB1 (3315): heat shock protein family B (small) member 1 [K04455]
- KDR (3791): kinase insert domain receptor [K05098; EC 2.7.10.1]
- KRAS (3845): KRAS proto-oncogene, GTPase [K07827]
- NFATC2 (4773): nuclear factor of activated T cells 2 [K17332]
- NOS3 (4846): nitric oxide synthase 3 [K13242; EC 1.14.13.39]
- NRAS (4893): NRAS proto-oncogene, GTPase [K07828]
- PIK3CA (5290): phosphatidylinositol-4,5-bisphosphate 3-kinase catalytic subunit alpha [K00922; EC 2.7.1.153]
- PIK3CB (5291): phosphatidylinositol-4,5-bisphosphate 3-kinase catalytic subunit beta [K00922; EC 2.7.1.153]
- PIK3CD (5293): phosphatidylinositol-4,5-bisphosphate 3-kinase catalytic subunit delta [K00922; EC 2.7.1.153]
- PIK3R1 (5295): phosphoinositide-3-kinase regulatory subunit 1 [K02649]
- PIK3R2 (5296): phosphoinositide-3-kinase regulatory subunit 2 [K02649]
- PLA2G4A (5321): phospholipase A2 group IVA [K16342; EC 3.1.1.4]
- PLCG1 (5335): phospholipase C gamma 1 [K01116; EC 3.1.4.11]
- PLCG2 (5336): phospholipase C gamma 2 [K05859; EC 3.1.4.11]
- PPP3CA (5530): protein phosphatase 3 catalytic subunit alpha [K04348; EC 3.1.3.16]
- PPP3CB (5532): protein phosphatase 3 catalytic subunit beta [K04348; EC 3.1.3.16]
- PPP3CC (5533): protein phosphatase 3 catalytic subunit gamma [K04348; EC 3.1.3.16]
- PPP3R1 (5534): protein phosphatase 3 regulatory subunit B, alpha [K06268]
- PPP3R2 (5535): protein phosphatase 3 regulatory subunit B, beta [K06268]
- PRKCA (5578): protein kinase C alpha [K02677; EC 2.7.11.13]
- PRKCB (5579): protein kinase C beta [K02677, K19662; EC 2.7.11.13, 2.7.11.13]
- PRKCG (5582): protein kinase C gamma [K02677, K19663; EC 2.7.11.13, 2.7.11.13]
- MAPK1 (5594): mitogen-activated protein kinase 1 [K04371; EC 2.7.11.24]
- MAPK3 (5595): mitogen-activated protein kinase 3 [K04371; EC 2.7.11.24]
- MAPK11 (5600): mitogen-activated protein kinase 11 [K04441; EC 2.7.11.24]
- MAPK13 (5603): mitogen-activated protein kinase 13 [K04441; EC 2.7.11.24]
- MAP2K1 (5604): mitogen-activated protein kinase kinase 1 [K04368; EC 2.7.12.2]
- MAP2K2 (5605): mitogen-activated protein kinase kinase 2 [K04369; EC 2.7.12.2]
- SPHK2 (56848): sphingosine kinase 2 [K04718; EC 2.7.1.91]
- BAD (572): BCL2 associated agonist of cell death [K02158]
- PTGS2 (5743): prostaglandin-endoperoxide synthase 2 [K11987; EC 1.14.99.1]
- PTK2 (5747): protein tyrosine kinase 2 [K05725; EC 2.7.10.2]
- PXN (5829): paxillin [K05760]
- RAC1 (5879): Rac family small GTPase 1 [K04392]
- RAC2 (5880): Rac family small GTPase 2 [K07860]
- RAC3 (5881): Rac family small GTPase 3 [K07861]
- RAF1 (5894): Raf-1 proto-oncogene, serine/threonine kinase [K04366; EC 2.7.11.1]
- MAPK12 (6300): mitogen-activated protein kinase 12 [K04441; EC 2.7.11.24]
- SRC (6714): SRC proto-oncogene, non-receptor tyrosine kinase [K05704; EC 2.7.10.2]
- VEGFA (7422): vascular endothelial growth factor A [K05448]
- MAPKAPK3 (7867): MAPK activated protein kinase 3 [K04444; EC 2.7.11.1]
- CASP9 (842): caspase 9 [K04399; EC 3.4.22.62]
- PIK3R3 (8503): phosphoinositide-3-kinase regulatory subunit 3 [K02649]
- PLA2G4C (8605): phospholipase A2 group IVC [K16342; EC 3.1.1.4]
- JMJD7-PLA2G4B (8681): JMJD7-PLA2G4B readthrough [K16342; EC 3.1.1.4]
- SPHK1 (8877): sphingosine kinase 1 [K04718; EC 2.7.1.91]
- SH2D2A (9047): SH2 domain containing 2A [K08273]
- MAPKAPK2 (9261): MAPK activated protein kinase 2 [K04443; EC 2.7.11.1]
- CDC42 (998): cell division cycle 42 [K04393]

## Compounds on the reference map, across all species
Calcium cation; Diacylglycerol; Nitric oxide; D-myo-Inositol 1,4,5-trisphosphate; Prostaglandin I2; Phosphatidylinositol-3,4,5-trisphosphate

The pathway described above: VEGF signaling pathway - Homo sapiens (human)
KEGG pathway hsa04370
Class: Environmental Information Processing > Signal transduction

There is now much evidence that VEGFR-2 is the major mediator of VEGF-driven responses in endothelial cells and it is considered to be a crucial signal transducer in both physiologic and pathologic angiogenesis. The binding of VEGF to VEGFR-2 leads to a cascade of different signaling pathways, resulting in the up-regulation of genes involved in mediating the proliferation and migration of endothelial cells and promoting their survival and vascular permeability. For example, the binding of VEGF to VEGFR-2 leads to dimerization of the receptor, followed by intracellular activation of the PLCgamma;PKC-Raf kinase-MEK-mitogen-activated protein kinase (MAPK) pathway and subsequent initiation of DNA synthesis and cell growth, whereas activation of the phosphatidylinositol 3' -kinase (PI3K)-Akt pathway leads to increased endothelial-cell survival. Activation of PI3K, FAK, and p38 MAPK is implicated in cell migration signaling.

## Drugs
- Axitinib (JAN/USAN); Dasatinib (JAN/INN); Doramapimod (USAN/INN); Midostaurin (JAN/USAN/INN); Pegaptanib sodium (JAN/USAN); Ranibizumab (USAN/INN); Semaxanib (USAN/INN); Sorafenib tosylate (USAN); Vatalanib (USAN/INN); Sunitinib malate (JAN/USAN); Vandetanib (JAN/USAN/INN); Bevacizumab (USAN); Dasatinib (USAN); Toceranib (USAN); Sorafenib (USAN/INN); Toceranib phosphate (USAN); Sunitinib (INN); Bevasiranib sodium (USAN); Brivanib alaninate (JAN/USAN/INN); Cediranib (USAN/INN); Cediranib maleate (JAN/USAN); Motesanib diphosphate (USAN); Pamapimod (INN/USAN); Ramucirumab (USAN); Talmapimod (USAN/INN); Aflibercept (USAN/INN); Brivanib (USAN); Dilmapimod (USAN/INN); Dilmapimod tosylate (USAN); Foretinib (USAN/INN); Linifanib (USAN/INN); Losmapimod (USAN/INN); Saracatinib (USAN/INN); Saracatinib difumarate (USAN); Tivozanib (USAN/INN); Lenvatinib (USAN/INN); Lenvatinib mesylate (USAN); Pegdinetanib (USAN/INN); Cabozantinib (USAN); Cabozantinib s-malate (USAN); Regorafenib hydrate (JAN); Regorafenib (USAN/INN); Tivozanib hydrochloride (USAN); Golvatinib (USAN); Nintedanib esylate (USAN); Golvatinib tartrate (USAN); Nintedanib (USAN/INN); Brolucizumab (USAN/INN); Navicixizumab (USAN/INN); Vanucizumab (USAN/INN); Rivoceranib (USAN/INN); Rivoceranib mesylate (USAN); Abicipar pegol (USAN/INN); Dilpacimab (USAN/INN); Emvododstat (USAN); Zunsemetinib (USAN); Tarcocimab (INN); Tarcocimab tedromer (INN); Gamcemetinib (USAN); Ivonescimab (USAN/INN); Migaldendranib (USAN/INN); Cabozantinib laurylsulfate (USAN)

## Related pathways
- Arachidonic acid metabolism; MAPK signaling pathway; Calcium signaling pathway; PI3K-Akt signaling pathway; Focal adhesion

## References
- Cross MJ et al. VEGF-receptor signal transduction. Trends Biochem Sci 28:488-94 (2003) doi:10.1016/S0968-0004(03)00193-2
- Matsumoto T and Claesson-Welsh L. VEGF receptor signal transduction. Sci STKE 2001:RE21 (2001) doi:10.1126/stke.2001.112.re21
- Hoeben A et al. Vascular endothelial growth factor and angiogenesis. Pharmacol Rev 56:549-80 (2004) doi:10.1124/pr.56.4.3
- Takahashi H and Shibuya M. The vascular endothelial growth factor (VEGF)/VEGF receptor system and its role under physiological and pathological conditions. Clin Sci (Lond) 109:227-41 (2005) doi:10.1042/CS20040370
- Zachary I. VEGF signalling: integration and multi-tasking in endothelial cell biology. Biochem Soc Trans 31:1171-7 (2003) doi:10.1042/bst0311171
- Munoz-Chapuli R et al. Angiogenesis and signal transduction in endothelial cells. Cell Mol Life Sci 61:2224-43 (2004) doi:10.1007/s00018-004-4070-7
- Lamalice L et al. Phosphorylation of tyrosine 1214 on VEGFR2 is required for VEGF-induced activation of Cdc42 upstream of SAPK2/p38. Oncogene 23:434-45 (2004) doi:10.1038/sj.onc.1207034
- Shu X et al. Sphingosine kinase mediates vascular endothelial growth factor-induced activation of ras and mitogen-activated protein kinases. Mol Cell Biol 22:7758-68 (2002) doi:10.1128/MCB.22.22.7758-7768.2002
